O-D-Mannosylprotein (cpd12205) in ModelSEED biochemistry

formula C10H16N2O8R2, charge 0, mass 294.0; SMILES *NC(=O)[C@H](CO[C@H]1O[C@H](CO)[C@@H](O)[C@H](O)[C@@H]1O)NC(*)=O

KEGG C02863

Formed in:
- Protein + Dolichyl phosphate D-mannose <=> H+ + Dolichyl phosphate + O-D-Mannosylprotein (rxn06575, EC 2.4.1.109)
- Protein serine + Dolichyl phosphate D-mannose <=> H+ + Dolichyl phosphate + O-D-Mannosylprotein (rxn11590, EC 2.4.1.109)